Organism: Homo sapiens
Source: CollecTRI2
Regulator class: DNA-binding transcription factor
Content: signed links from curated resources and from text mining of abstracts (ExTRI2); counts in brackets are statements of an increase or a decrease

Activated targets (5):
- BECN1 (beclin 1): ExTRI2, SIGNOR (4 up, 0 down); PMID 24365867, 26782054
- EPHB2 (EPH receptor B2): ExTRI2; PMID 31640849
- SLC6A4 (solute carrier family 6 member 4): ExTRI2; PMID 26782054
- CACNB1 (calcium voltage-gated channel auxiliary subunit beta 1): ExTRI2; PMID 26782054
- MAPT (microtubule associated protein tau): ExTRI2; PMID 21524250

Repressed targets (11):
- APOE (apolipoprotein E): ExTRI2; PMID 25646590
- BCL2 (BCL2 apoptosis regulator): ExTRI2; PMID 24365867
- EIF4E (eukaryotic translation initiation factor 4E): ExTRI2; PMID 25646590
- IFNA1 (interferon alpha 1): ExTRI2 (0 up, 2 down); PMID 28219017
- NLGN1 (neuroligin 1): ExTRI2; PMID 32661233
- NLGN2 (neuroligin 2): ExTRI2; PMID 32661233
- PAX6 (paired box 6): ExTRI2; PMID 32661233, 12888219
- SMARCA4 (SWI/SNF related BAF chromatin remodeling complex subunit ATPase 4): ExTRI2; PMID 32661233
- SNAP25 (synaptosome associated protein 25): ExTRI2; PMID 32661233
- TP53 (tumor protein p53): ExTRI2 (0 up, 2 down); PMID 11013255, 16704895
- VEGFA (vascular endothelial growth factor A): ExTRI2; PMID 36484392

Targets with no sign in the literature, given a positive sign by the database's default rules (14):
- ADCYAP1R1 (ADCYAP receptor type I): ExTRI2; PMID 32937737
- AKAP6 (A-kinase anchoring protein 6): ExTRI2; PMID 28221363
- BMP1 (bone morphogenetic protein 1): ExTRI2; PMID 28221363
- BMP4 (bone morphogenetic protein 4): ExTRI2; PMID 28221363
- FOXO3 (forkhead box O3): ExTRI2; PMID 34865853
- FOXP2 (forkhead box P2): ExTRI2; PMID 32937737
- MAP1LC3A (microtubule associated protein 1 light chain 3 alpha): ExTRI2; PMID 34865853
- MAPRE1 (microtubule associated protein RP/EB family member 1): ExTRI2; PMID 33967268
- MYL2 (myosin light chain 2): ExTRI2; PMID 33086621
- NMNAT1 (nicotinamide nucleotide adenylyltransferase 1): ExTRI2; PMID 31264075
- POU5F1 (POU class 5 homeobox 1): ExTRI2; PMID 12888219
- SIRT1 (sirtuin 1): ExTRI2; PMID 33967268
- SOD1 (superoxide dismutase 1): ExTRI2; PMID 37856900
- TUBB1 (tubulin beta 1 class VI): ExTRI2; PMID 26782054

Regulator: ADNP (activity dependent neuroprotector homeobox)
